Pathway figure: Active Humoral Response Reverts Tumorigenicity through Disruption of Key Signaling Pathway
Paper: Active Humoral Response Reverts Tumorigenicity through Disruption of Key Signaling Pathway. Tracer Yong, et al. Vaccines (Basel). 2022 Feb;10(2):163. PMC8875535, F1
Candidate Mus musculus genes, from OCR of the figure and alias matching: H21, Il17rb, Traf6

Caption: Schematic view of IRIS identification and B-cell epitope prediction. (A) Briefly, the D9 monoclonal antibody binding to IL-17RB abrogates IL-17B/IL-17RB downstream signaling and reverts tumor malignancy. Using X-ray crystallography, we previously determined the IL-17RB epitope recognized by D9, namely IRIS, which is shown as a blue loop with side chains in sticks, the rest of the IL-17RB structure is on the yellow surface. (B) IRIS1/2 designs using either a human (upper panel) or mouse (lower panel) sequence are subjected to B-cell epitope prediction (BepiPred2.0). The prediction score was set to default (0.5), which is indicated by horizontal dash line.
